# Ichthyosis with erythrokeratoderma
KEGG disease H02781
Category: Congenital malformation

Ichthyosis with erythrokeratoderma (IEKD) is an autosomal dominant cornification disorder. It has been reported that KLK11 belongs to the kallikrein-related peptidase family associated with skin desquamation by degrading corneodesmosomes, which is essential for stratum corneum exfoliation.

Genes
KLK11 (kallikrein related peptidase 11)

Classification
Human diseases in ICD-11 classification > 20 Developmental anomalies > Multiple developmental anomalies or syndromes > LD27  Syndromes with skin or mucosal anomalies as a major feature

Cross-references
ICD-11: LD27.2
OMIM: 620507

References
Gong Z et al. Variants in KLK11, affecting signal peptide cleavage of kallikrein-related peptidase 11, cause an autosomal-dominant cornification disorder. Br J Dermatol 188:100-111 (2023) doi:10.1093/bjd/ljac029
Takeichi T et al. KLK11 ichthyosis: large truncal hyperkeratotic pigmented plaques underscore a distinct autosomal dominant disorder of cornification. Br J Dermatol 189:134-136 (2023) doi:10.1093/bjd/ljad082
